Left side:
- a ganglioside GM1 (d18:1(4E)) [α-N-acetylneuraminosyl-(2→3)-[β-D-galactosyl-(1→3)-N-acetyl-β-D-galactosaminyl-(1→4)]-β-D-galactosyl-(1→4)-β-D-glucosyl-(1↔1')--N-acylsphingosine(1−)]: CHEBI:77709; formula C56H95N3O31R, charge -1; SMILES *C(=O)N[C@@H](CO[C@@H]1O[C@H](CO)[C@@H](O[C@@H]2O[C@H](CO)[C@H](O[C@@H]3O[C@H](CO)[C@H](O)[C@H](O[C@@H]4O[C@H](CO)[C@H](O)[C@H](O)[C@H]4O)[C@H]3NC(C)=O)[C@H](O[C@]3(C(=O)[O-])C[C@H](O)[C@@H](NC(C)=O)[C@H]([C@H](O)[C@H](O)CO)O3)[C@H]2O)[C@H](O)[C@H]1O)[C@H](O)/C=C/CCCCCCCCCCCCC
- UDP-N-acetyl-alpha-D-galactosamine [UDP-N-acetyl-α-D-galactosamine(2−)]: CHEBI:67138; formula C17H25N3O17P2, charge -2; SMILES CC(=O)N[C@H]1[C@@H](OP(=O)([O-])OP(=O)([O-])OC[C@H]2O[C@@H](n3ccc(=O)[nH]c3=O)[C@H](O)[C@@H]2O)O[C@H](CO)[C@H](O)[C@@H]1O
Right side:
- a ganglioside GalNAc-GM1 (d18:1(4E)) [N-acetyl-β-D-galactosaminyl-(1→4)-β-D-galactosyl-(1→3)-N-acetyl-β-D-galactosaminyl-(1→4)-[N-acetyl-α-neuraminosyl-(2→3)]-β-D-galactosyl-(1→4)-β-D-glucosyl-(1↔1')-ceramide(d18:1(4E))(1−)]: CHEBI:141806; formula C64H108N4O36R, charge -1; SMILES *C(=O)N[C@@H](CO[C@@H]1O[C@H](CO)[C@@H](O[C@@H]2O[C@H](CO)[C@H](O[C@@H]3O[C@H](CO)[C@H](O)[C@H](O[C@@H]4O[C@H](CO)[C@H](O[C@@H]5O[C@H](CO)[C@H](O)[C@H](O)[C@H]5NC(C)=O)[C@H](O)[C@H]4O)[C@H]3NC(C)=O)[C@H](O[C@]3(C(=O)[O-])C[C@H](O)[C@@H](NC(C)=O)[C@H]([C@H](O)[C@H](O)CO)O3)[C@H]2O)[C@H](O)[C@H]1O)[C@H](O)/C=C/CCCCCCCCCCCCC
- UDP [UDP(3−)]: CHEBI:58223; formula C9H11N2O12P2, charge -3; SMILES O=c1ccn([C@@H]2O[C@H](COP(=O)([O-])OP(=O)([O-])[O-])[C@@H](O)[C@H]2O)c(=O)[nH]1
- H(+) [hydron]: CHEBI:15378; formula H, charge 1; SMILES [H+]
Reaction SMILES (left to right): *C(=O)N[C@@H](CO[C@@H]1O[C@H](CO)[C@@H](O[C@@H]2O[C@H](CO)[C@H](O[C@@H]3O[C@H](CO)[C@H](O)[C@H](O[C@@H]4O[C@H](CO)[C@H](O)[C@H](O)[C@H]4O)[C@H]3NC(C)=O)[C@H](O[C@]3(C(=O)[O-])C[C@H](O)[C@@H](NC(C)=O)[C@]([H])([C@H](O)[C@H](O)CO)O3)[C@H]2O)[C@H](O)[C@H]1O)[C@H](O)/C=C/CCCCCCCCCCCCC.CC(=O)N[C@H]1[C@@H](OP(=O)([O-])OP(=O)([O-])OC[C@H]2O[C@@H](N3C=CC(=O)NC3=O)[C@H](O)[C@@H]2O)O[C@H](CO)[C@H](O)[C@@H]1O>>*C(=O)N[C@@H](CO[C@@H]1O[C@H](CO)[C@@H](O[C@@H]2O[C@H](CO)[C@H](O[C@@H]3O[C@H](CO)[C@H](O)[C@H](O[C@@H]4O[C@H](CO)[C@H](O[C@@H]5O[C@H](CO)[C@H](O)[C@H](O)[C@H]5NC(C)=O)[C@H](O)[C@H]4O)[C@H]3NC(C)=O)[C@H](O[C@]3(C(=O)[O-])C[C@H](O)[C@@H](NC(C)=O)[C@]([H])([C@H](O)[C@H](O)CO)O3)[C@H]2O)[C@H](O)[C@H]1O)[C@H](O)/C=C/CCCCCCCCCCCCC.O=C1C=CN([C@@H]2O[C@H](COP(=O)([O-])OP(=O)([O-])[O-])[C@@H](O)[C@H]2O)C(=O)N1.[H+]
Status: preliminary, chemically balanced.

These participants make up RHEA:79995: a ganglioside GM1 (d18:1(4E)) + UDP-N-acetyl-alpha-D-galactosamine = a ganglioside GalNAc-GM1 (d18:1(4E)) + UDP + H(+)
Comment: child reaction of RHEA:79991, where the sphingoid base is represented by sphingosine (d18:1(E)) which is the most prevalent sphingoid base in human
Specific form of: a ganglioside GM1 + UDP-N-acetyl-alpha-D-galactosamine = a ganglioside GalNAc-GM1 + UDP + H(+) (RHEA:79991)
